Pathway: oxidative phosphorylation
Organism: Phytophthora megasperma (Potato pink rot fungus)

Class: Energy metabolism

Member: Cytochrome c oxidase subunit 1, gene COX1, UniProt Q02211, EC 7.1.1.9
  4 Fe(II)-[cytochrome c] + O2 + 8 H(+)(in) => 4 Fe(III)-[cytochrome c] + 2 H2O + 4 H(+)(out) [RHEA:11436]
  Cofactors: heme, Cu cation
  Location: Mitochondrion inner membrane; Multi-pass membrane protein
  Function: Component of the cytochrome c oxidase, the last enzyme in the mitochondrial electron transport chain which drives oxidative phosphorylation. The respiratory chain contains 3 multisubunit complexes succinate dehydrogenase (complex II, CII), ubiquinol-cytochrome c oxidoreductase (cytochrome b-c1 complex, complex III, CIII) and cytochrome c oxidase (complex IV, CIV), that cooperate to transfer electrons derived from NADH and succinate to molecular oxygen, creating an electrochemical gradient over the inner membrane that drives transmembrane transport and the ATP synthase. Cytochrome c oxidase is the component of the respiratory chain that catalyzes the reduction of oxygen to water. Electrons originating from reduced cytochrome c in the intermembrane space (IMS) are transferred via the dinuclear copper A center (CU(A)) of subunit 2 and heme A of subunit 1 to the active site in subunit 1, a binuclear center (BNC) formed by heme A3 and copper B (CU(B)). The BNC reduces molecular oxygen to 2 water molecules using 4 electrons from cytochrome c in the IMS and 4 protons from the mitochondrial matrix.
  Evidence for the pathway: by similarity
